indole-3-guanylhydrazone hydrochloride
Mus musculus, Comparative Toxicogenomics Database, MeSH C000626787

Interactions in context:
- indole-3-guanylhydrazone hydrochloride promotes the reaction [Carrageenan results in increased secretion of IL10 protein] (PMID 29499192)
- indole-3-guanylhydrazone hydrochloride inhibits the reaction [Carrageenan results in increased secretion of IL1B protein] (PMID 29499192)
- indole-3-guanylhydrazone hydrochloride inhibits the reaction [Carrageenan results in increased secretion of TNF protein] (PMID 29499192)

Effects on cell and tissue processes:
- indole-3-guanylhydrazone hydrochloride results in decreased behavioral response to acetic acid induced pain, in Abdomen (PMID 29499192)
- indole-3-guanylhydrazone hydrochloride inhibits the reaction [Formaldehyde results in increased behavioral response to chemical pain], in Foot (PMID 29499192)
- indole-3-guanylhydrazone hydrochloride results in increased heat acclimation, in Body Regions (PMID 29499192)
- Reserpine inhibits the reaction [indole-3-guanylhydrazone hydrochloride results in increased heat acclimation], in Body Regions (PMID 29499192)
- indole-3-guanylhydrazone hydrochloride inhibits the reaction [Carrageenan results in increased leukocyte migration involved in inflammatory response], in Pleural Cavity (PMID 29499192)
